Reaction: glyceraldehyde 3-phosphate + acetaldehyde = 2 H(+) + 2-deoxy-D-ribose 5-phosphate
Mass and charge balanced.
Compounds:
- glyceraldehyde 3-phosphate (MNXM1372044; chebi:17138), C3H7O6P, charge 0, SMILES O=CC(O)COP(=O)(O)O
- acetaldehyde (MNXM75; chebi:15343), C2H4O, charge 0, SMILES CC=O
- H(+) (MNXM1; mnx:PROTON), H, charge 1, SMILES [H+]
- 2-deoxy-D-ribose 5-phosphate (MNXM732594; chebi:62877), C5H9O7P, charge -2, SMILES O=P([O-])([O-])OC[C@H]1OC(O)C[C@@H]1O

The same reaction in each source database:
- BiGG: Acetaldehyde + Glyceraldehyde 3-phosphate = 2-Deoxy-D-ribose 5-phosphate

Names: Deoxyribose-phosphate aldolase; Deoxyribose-phosphatealdolase,glycosomal; deoxyribose-phosphate aldolase
EC numbers: 4.1.2.4 (deoxyribose-phosphate aldolase)
Source identifiers: BiGG DRPA, BiGG DRPArg
MetaNetX MNXR153400
